Relations of Homo sapiens SLC31A1 in Comparative Toxicogenomics Database, through Pathway Commons
This database curates links between chemicals and genes. Its gene-to-gene pairs are inferred by rule, often only because both genes are linked to the same chemical, so the cited papers may not show a direct effect.

SLC31A1 catalyses a step that follows the step catalysed by ATOX1 [PMID 11391004, 12177073, 12501239, 12872841, 14976198, 15634647 and 23 more]; ATP7A [PMID 11350187, 11391004, 12177073, 12501239, 12872841, 14976198 and 32 more]; ATP7B [PMID 11391004, 12177073, 12501239, 12872841, 14976198, 15634647 and 26 more]; CLDN3 [PMID 11391004, 12177073, 12501239, 12872841, 14976198, 15634647 and 22 more]; CLDN4 [PMID 11391004, 12177073, 12501239, 12872841, 14976198, 15634647 and 22 more]; MTHFR [PMID 11391004, 12177073, 12501239, 12872841, 14976198, 15634647 and 23 more]; SCO1 [PMID 11391004, 12177073, 12501239, 12872841, 14976198, 15634647 and 23 more]; SCO2 [PMID 11391004, 12177073, 12501239, 12872841, 14976198, 15634647 and 24 more]; SELENBP1 [PMID 11391004, 12177073, 12501239, 12872841, 14976198, 15634647 and 23 more]; SLC31A2 [PMID 11391004, 12177073, 12501239, 12872841, 14976198, 15634647 and 23 more]; SMIM1 [PMID 11391004, 12177073, 12501239, 12872841, 14976198, 15634647 and 23 more].
SLC31A1 catalyses a step that precedes the step catalysed by ABCC2 [PMID 15985617, 25594011]; ARF1 [PMID 21034850, 25594011, 32278528]; ATP7A [PMID 16397091, 17975309, 18779302, 18779306, 19205902, 21034850 and 2 more]; ATP7B [PMID 7626145, 8298639, 9207117, 9307043, 10728692, 11734551 and 6 more]; CLDN3 [PMID 23053666, 25594011]; CLDN4 [PMID 23053666, 25594011]; CLU [PMID 21242307, 25594011, 32278528]; GLRX [PMID 24816595, 25594011, 32278528]; HIF1A [PMID 17066447, 25594011]; ITGAV [PMID 25594011, 32278528]; MIR495 [PMID 24038379, 25594011]; MIR98 [PMID 25594011, 27270317]; NEAT1 [PMID 25594011, 27270317]; NGB [PMID 19154338, 25594011, 32278528]; PSEN1 [PMID 21239495, 25594011, 32278528]; SLC11A2 [PMID 25594011, 26067577, 32278528]; SLC22A3 [PMID 21905038, 25594011]; SLC31A2 [PMID 17944601, 19509135, 20194531, 25594011, 32278528]; STX5 [PMID 21188142, 25594011, 32278528]; TMEM205 [PMID 20589834, 20590442, 25594011].
SLC31A1 changes the state of A1BG [PMID 23896426, 25594011, 32278528]; A2M [PMID 16773208, 23896426, 25594011, 32278528]; ABCB1 [PMID 20856196, 25594011]; ACTG1 [PMID 15359738, 25594011, 32278528]; ACY1 [PMID 15359738, 25594011, 32278528]; ADRB2 [PMID 16567806, 25594011, 32278528]; ADRM1 [PMID 20959455, 21191146, 25594011]; AFM [PMID 23896426, 25594011, 32278528]; AGT [PMID 23896426, 25594011, 32278528]; AHR [PMID 25594011, 25596134]; AHSG [PMID 23896426, 25594011, 32278528]; AKR1A1 [PMID 15359738, 25594011, 32278528]; AKT1; ALB [PMID 11396981, 12434198, 14534351, 15359738, 16773208, 17274600 and 5 more]; ALDH1A1 [PMID 15359738, 25594011, 32278528]; ANXA1 [PMID 14534351, 25594011, 32278528]; ANXA4 [PMID 14534351, 15359738, 25594011, 32278528]; ANXA5 [PMID 15359738, 25594011, 32278528]; AOC1 [PMID 12072962, 25594011, 32278528]; APCS [PMID 23896426, 25594011, 32278528]; APEX1 [PMID 20856196, 25594011]; APLP1 [PMID 24855651, 25594011, 32278528]; APLP2 [PMID 11784781, 17396163, 24855651, 25594011, 32278528]; APOA1 [PMID 23896426, 25594011, 32278528]; APOA2 [PMID 23896426, 25594011, 32278528].
SLC31A1 changes the state of APOA4 [PMID 23896426, 25594011, 32278528]; APOB [PMID 23896426, 25594011, 32278528]; APOC2 [PMID 23896426, 25594011, 32278528]; APOC3 [PMID 23896426, 25594011, 32278528]; APOD [PMID 23896426, 25594011, 32278528]; APOE [PMID 23896426, 25594011, 32278528]; APOH [PMID 23896426, 25594011, 32278528]; APP [PMID 7913895, 11784781, 12192006, 12572668, 15699049, 16325427 and 20 more]; ARIH1 [PMID 25594011, 25624349]; ATM [PMID 21191146, 25594011]; ATOX1 [PMID 16571664, 16873374, 22574136, 24056613, 24469739, 24522867 and 4 more]; ATP7A [PMID 10841766, 16873374, 22577880, 25594011, 32278528]; ATP7B [PMID 15634647, 16571664, 16632204, 16847145, 16939419, 19509135 and 7 more]; ATR [PMID 21285353, 25594011]; AZGP1 [PMID 23896426, 25594011, 32278528]; B2M [PMID 16513784, 17254602, 25594011, 32278528]; BAK1 [PMID 25594011, 35525317]; BAX [PMID 15131059, 15634647, 16847145, 19509135, 20145152, 25594011 and 1 more]; BBC3 [PMID 21527555, 25594011]; BDNF [PMID 23135810, 25594011, 32278528]; BID [PMID 15634647, 16009487, 16803524, 16847145, 17574045, 17619073 and 13 more]; C1QC [PMID 23896426, 25594011, 32278528]; C1S [PMID 23896426, 25594011, 32278528]; C3 [PMID 23896426, 25594011, 32278528]; C4B [PMID 23896426, 25594011, 32278528].
SLC31A1 changes the state of C4BPA [PMID 23896426, 25594011, 32278528]; C5 [PMID 23896426, 25594011, 32278528]; C6 [PMID 23896426, 25594011, 32278528]; C8B [PMID 23896426, 25594011, 32278528]; C9 [PMID 23896426, 25594011, 32278528]; CALR [PMID 15359738, 25594011, 32278528]; CASP2 [PMID 10663630, 25594011]; CASP3 [PMID 12565868, 14727531, 15315938, 15496615, 15634647, 15996812 and 103 more]; CASP7 [PMID 18483502, 21216935, 25594011]; CASP8 [PMID 15634647, 16847145, 17021654, 18058806, 18071906, 19728331 and 8 more]; CASP9 [PMID 15496615, 18058806, 19147209, 20145152, 21214929, 21216935 and 21 more]; CCL5 [PMID 21963154, 25594011, 32278528]; CCNA2 [PMID 12012012, 21592546, 25594011]; CCNB1 [PMID 21592546, 25594011]; CCND1 [PMID 21592546, 25594011]; CCNE1 [PMID 21592546, 25594011]; CCS [PMID 15736924, 21722094, 25594011, 25673218, 32278528]; CDK1 [PMID 21592546, 25594011]; CDK2 [PMID 12012012, 21592546, 25594011]; CDK4 [PMID 21592546, 25594011]; CFB [PMID 23896426, 25594011, 32278528]; CFH [PMID 23896426, 25594011, 32278528]; CFI [PMID 23896426, 25594011, 32278528]; CFL1 [PMID 15359738, 25594011, 32278528]; CLEC3B [PMID 23896426, 25594011, 32278528].
SLC31A1 changes the state of CLIC1 [PMID 15359738, 25594011, 32278528]; CLU [PMID 23896426, 25594011, 32278528]; CP [PMID 16842975, 17242517, 23896426, 25594011, 32278528]; CXCL8 [PMID 22981796, 25594011, 32278528]; CYB5R3 [PMID 15359738, 25594011, 32278528]; CYP1A1 [PMID 25594011, 25596134]; DDIT3 [PMID 20959455, 25594011]; DDT [PMID 14534351, 25594011, 32278528]; DICER1 [PMID 21274007, 25594011]; DUT [PMID 15634647, 16847145, 19015155]; EEF1A1 [PMID 14534351, 25594011, 32278528]; EGFR [PMID 20726858, 25594011]; EIF4A1 [PMID 15359738, 25594011, 32278528]; EIF4E2 [PMID 25594011, 25624349]; EIF6 [PMID 14534351, 25594011, 32278528]; ENO1 [PMID 15359738, 25594011, 32278528]; EP300 [PMID 20856196, 25594011]; F2 [PMID 23896426, 25594011, 32278528]; F8 [PMID 11513607, 25594011, 32278528]; FAS [PMID 20540955, 24563380, 25594011]; FASLG [PMID 24563380, 25594011]; FGF1 [PMID 16262243, 25594011, 32278528]; FN1 [PMID 23896426, 25594011, 32278528]; GAPDH [PMID 14534351, 15359738, 25594011, 32278528]; GC [PMID 23896426, 25594011, 32278528].
SLC31A1 changes the state of GCLC [PMID 17628013, 25594011]; GCLM [PMID 17628013, 25594011]; GLRA1 [PMID 16842826, 25594011, 32278528]; GLRX [PMID 24522867, 25594011, 32278528]; GOT1 [PMID 15359738, 25594011, 32278528]; GPI [PMID 15359738, 25594011, 32278528]; GSDME [PMID 25594011, 35525317]; GSN [PMID 23896426, 25594011, 32278528]; GSR [PMID 15359738, 25594011, 32278528]; GSS [PMID 15359738, 25594011, 32278528]; H1-5 [PMID 14534351, 25594011, 32278528]; HBA1 [PMID 23896426, 25594011, 32278528]; HBA2 [PMID 23896426, 25594011, 32278528]; HBB [PMID 23896426, 25594011, 32278528]; HDAC1 [PMID 21527555, 25594011]; HDGF [PMID 14534351, 15359738, 25594011, 32278528]; HEPHL1 [PMID 20685892, 25594011, 32278528]; HIF1A [PMID 20935474, 25594011]; HMGB1 [PMID 25594011, 25806124]; HNRNPA2B1 [PMID 15359738, 25594011, 32278528]; HNRNPH1 [PMID 15359738, 25594011, 32278528]; HNRNPH3 [PMID 15359738, 25594011, 32278528]; HNRNPK [PMID 15359738, 25594011, 32278528]; HNRNPL [PMID 15359738, 25594011, 32278528]; HP [PMID 23896426, 25594011, 32278528].
SLC31A1 changes the state of HPR [PMID 23896426, 25594011, 32278528]; HPX [PMID 23896426, 25594011, 32278528]; HRAS [PMID 10334203, 11275476, 23613995, 25594011, 32278528]; HRG [PMID 23896426, 25594011, 32278528]; HSP90AA1 [PMID 15359738, 25594011, 32278528]; HSP90B1 [PMID 14534351, 25594011, 32278528]; HSPA5 [PMID 14534351, 15359738, 25594011, 32278528]; HSPA8 [PMID 14534351, 15359738, 25594011, 32278528]; HSPD1 [PMID 14534351, 15359738, 25594011, 32278528]; HTT [PMID 17396163, 25594011, 32278528]; IAPP [PMID 23793354, 25594011, 32278528]; IDH3A [PMID 15359738, 25594011, 32278528]; IGFALS [PMID 23896426, 25594011, 32278528]; IGH [PMID 23896426, 25594011, 32278528]; IGHG1 [PMID 23896426, 25594011, 32278528]; IGHG4 [PMID 23896426, 25594011, 32278528]; IGHM [PMID 23896426, 25594011, 32278528]; IGKV3-20 [PMID 23896426, 25594011, 32278528]; IGL [PMID 23896426, 25594011, 32278528]; IGLV3-21 [PMID 23896426, 25594011, 32278528]; IL19 [PMID 24714768, 25594011]; IL1B [PMID 2107032, 25594011, 32278528, 34560070]; IL6 [PMID 2107032, 23285694, 25594011, 32278528]; ITIH1 [PMID 23896426, 25594011, 32278528]; ITIH2 [PMID 23896426, 25594011, 32278528].
SLC31A1 changes the state of ITIH4 [PMID 23896426, 25594011, 32278528]; KLRB1 [PMID 21429825, 25594011, 32278528]; KNG1 [PMID 23896426, 25594011, 32278528]; KRT1 [PMID 23896426, 25594011, 32278528]; KRT10 [PMID 23896426, 25594011, 32278528]; KRT2 [PMID 23896426, 25594011, 32278528]; KRT8 [PMID 14534351, 25594011, 32278528]; KRT9 [PMID 23896426, 25594011, 32278528]; LATS1 [PMID 25594011, 32278528, 35027733]; LATS2 [PMID 25594011, 32278528, 35027733]; LCN2 [PMID 25594011, 27888128]; LDHA [PMID 15359738, 25594011, 32278528]; LRG1 [PMID 23896426, 25594011, 32278528]; LUM [PMID 23896426, 25594011, 32278528]; LYAR [PMID 15359738, 25594011, 32278528]; MDM2 [PMID 21552291, 25594011]; MED1 [PMID 15650019, 25594011]; MIR630 [PMID 21274007, 25594011]; MMP2 [PMID 21618587, 25594011, 31303961]; MPG [PMID 10891085, 25594011]; MSH2 [PMID 21285353, 25594011]; MT3 [PMID 12072966, 12911326, 15461142, 15755312, 15782327, 17389590 and 3 more]; MTF1 [PMID 22057392, 25594011, 32278528]; MTOR; MYC [PMID 17628013, 25594011].
SLC31A1 changes the state of NCOA3 [PMID 15650019, 25594011]; NEIL1 [PMID 20622253, 25594011, 32278528]; NEIL2 [PMID 20622253, 25594011, 32278528]; NFKB1 [PMID 12675310, 15634647, 16847145, 19509135]; NFYA [PMID 20959455, 25594011]; NME1 [PMID 14534351, 15359738, 25594011, 32278528]; NOS2 [PMID 20959455, 25594011]; NR1I2 [PMID 15650019, 25594011]; P4HB [PMID 14534351, 15359738, 25594011, 32278528]; PARK7 [PMID 23792957, 25594011, 32278528]; PARP1 [PMID 15496615, 15634647, 15996812, 16009487, 16243822, 16545138 and 37 more]; PDIA3 [PMID 14534351, 15359738, 25594011, 32278528]; PEBP1 [PMID 15359738, 25594011, 32278528]; PFN1 [PMID 14534351, 25594011, 32278528]; PGAM1 [PMID 15359738, 25594011, 32278528]; PGK1 [PMID 15359738, 25594011, 32278528]; PGLYRP2 [PMID 23896426, 25594011, 32278528]; PGR [PMID 15634647, 16847145, 25752796]; PIGA [PMID 21826740, 25594011]; PKM [PMID 15359738, 25594011, 32278528]; PLAT [PMID 11681624, 25594011, 32278528]; PLG [PMID 23896426, 25594011, 32278528]; PMAIP1 [PMID 21737676, 25594011]; PON1 [PMID 23896426, 25594011, 32278528]; PPBP [PMID 23896426, 25594011, 32278528].
SLC31A1 changes the state of PPIA [PMID 15359738, 25594011, 32278528]; PRDX1 [PMID 14534351, 15359738, 25594011, 32278528]; PRDX2 [PMID 15359738, 25594011, 32278528]; PRDX6 [PMID 15359738, 25594011, 32278528]; PRL [PMID 6197504, 25594011, 32004626, 32278528]; PRLR [PMID 6197504, 25594011, 32278528]; PRNP [PMID 12482851, 12500977, 12572668, 12878182, 14519758, 14703517 and 21 more]; PSME1 [PMID 15359738, 25594011, 32278528]; PTGES3 [PMID 15359738, 25594011, 32278528]; PTK2 [PMID 10663630, 12565868, 12709826, 14512787, 14727531, 15634647 and 83 more]; RACK1 [PMID 15359738, 25594011, 32278528]; RANBP1 [PMID 15359738, 25594011, 32278528]; RELA [PMID 12675310, 15634647, 16847145, 19509135, 20959455, 21088498 and 2 more]; RPS2 [PMID 15359738, 25594011, 32278528]; RPSA [PMID 15359738, 25594011, 32278528]; S100A13 [PMID 16262243, 16766622, 25594011, 32278528]; S100A2 [PMID 21924240, 25594011, 32278528]; S100A4 [PMID 21924240, 25594011, 32278528]; S100A8 [PMID 14534351, 25594011, 32278528]; SCO1 [PMID 16735468, 17182746, 25594011, 32278528]; SERPINA1 [PMID 23896426, 25594011, 32278528]; SERPINA3 [PMID 23896426, 25594011, 32278528]; SERPINA4 [PMID 23896426, 25594011, 32278528]; SERPINA6 [PMID 23896426, 25594011, 32278528]; SERPINA7 [PMID 23896426, 25594011, 32278528].
SLC31A1 changes the state of SERPINC1 [PMID 23896426, 25594011, 32278528]; SERPIND1 [PMID 23896426, 25594011, 32278528]; SERPINE1 [PMID 11681624, 21280128, 25594011, 32278528]; SERPINF1 [PMID 23896426, 25594011, 32278528]; SERPINF2 [PMID 23896426, 25594011, 32278528]; SERPING1 [PMID 23896426, 25594011, 32278528]; SF3A2 [PMID 15359738, 25594011, 32278528]; SFPQ [PMID 15359738, 25594011, 32278528]; SNCA [PMID 22355530, 25594011, 32278528]; SOD1 [PMID 10889018, 11675877, 12127151, 12237469, 12514262, 15096637 and 6 more]; SP1 [PMID 15634647, 16847145, 19015155]; SPTAN1 [PMID 21516125, 25594011]; SRSF1 [PMID 15359738, 25594011, 32278528]; STIP1 [PMID 15359738, 25594011, 32278528]; STK11 [PMID 21191146, 25594011]; STK17A [PMID 21489989, 25594011]; SYT1 [PMID 16262243, 25594011, 32278528]; TAC3 [PMID 23875773, 25594011, 32278528]; TF [PMID 14534351, 15359738, 16773208, 21429825, 21792595, 23896426 and 2 more]; TKT [PMID 15359738, 25594011, 32278528]; TNF [PMID 2107032, 25594011, 32278528, 34560070, 36228751, 37395757]; TNFSF10 [PMID 21037225, 25594011]; TP53 [PMID 10334203, 11275476, 14678968, 15634647, 16246896, 16847145 and 6 more]; TP63 [PMID 20959455, 21088498, 21191146, 21274007, 21527555, 25594011]; TP73 [PMID 14678968, 25594011].
SLC31A1 changes the state of TTR [PMID 17630783, 23896426, 25594011, 32278528]; TUBB [PMID 15359738, 25594011, 32278528]; TXNDC17 [PMID 20851179, 25594011]; TXNRD1 [PMID 20851179, 25594011]; UCHL5 [PMID 20959455, 21191146, 25594011]; UGDH [PMID 15359738, 25594011, 32278528]; VEGFA [PMID 20935474, 25594011]; VIM [PMID 14534351, 25594011, 32278528]; VTN [PMID 23896426, 25594011, 32278528]; YBX1 [PMID 20856196, 25594011]; YWHAB [PMID 15359738, 25594011, 32278528].
SLC31A1 controls expression of BAX; BCL2; CDH1 [PMID 26174737]; VIM [PMID 26174737].
SLC31A1 controls production of Copper [PMID 25594011, 32278528]; cisplatin [PMID 25594011].
SLC31A1 has its expression controlled by AR [PMID 25320179]; CLDN3; CLDN4; HIF1A [PMID 24614111]; ITGAV; NOG [PMID 27188386]; SP1 [PMID 22172574, 24132751].
SLC31A1 is affected by (-)-epigallocatechin 3-gallate [PMID 25927922, 27270317]; 1,1,1-Trichloro-2-(o-chlorophenyl)-2-(p-chlorophenyl)ethane [PMID 19371625]; 17beta-estradiol [PMID 19685012]; 17beta-hydroxy-17-methylestra-4,9,11-trien-3-one [PMID 25320179]; 2,2,2-tetramine [PMID 22362149, 22491798, 22914438]; 2,3,7,8-tetrachlorodibenzodioxine [PMID 26238291]; 5-aza-2'-deoxycytidine [PMID 19470736]; Copper [PMID 12501239, 14976198, 15591161, 17108132, 18304880, 18483225 and 11 more]; D-penicillamine [PMID 22914438]; Lactic Acid [PMID 30851411]; N(alpha)-methyl-L-tryptophan [PMID 31054353]; N-benzyloxycarbonyl-L-leucyl-L-leucyl-L-leucinal [PMID 17108132]; Resveratrol [PMID 19371625]; S-butyl-DL-homocysteine (S,R)-sulfoximine [PMID 23426973]; Vanadium [PMID 19000753]; Y-27632 [PMID 20878077]; aflatoxin B1 [PMID 19770486, 20106945, 22100608, 27153756]; all-trans-retinoic acid [PMID 23724009]; amiloride [PMID 17108132]; bathocuproine disulfonic acid [PMID 18483225]; benzo[a]pyrene [PMID 22228805, 26238291, 27901495, 32234424]; bisphenol A [PMID 19371625]; bortezomib [PMID 19147760, 24209693]; cadmium atom [PMID 35301059]; cadmium dichloride [PMID 26472689].
SLC31A1 is affected by celecoxib [PMID 21177414]; chlorpromazine [PMID 12501239]; cisplatin [PMID 17108132, 19147760, 19570948, 20194531, 20519567, 22914438 and 5 more]; cobalt dichloride [PMID 24614111]; copper(II) chloride [PMID 24316150, 24800945]; copper(II) oxide [PMID 24815816]; copper(II) sulfate [PMID 19549813, 22172574, 22914438, 24132751]; coumestrol [PMID 19167446]; cytochalasin D [PMID 17108132]; diazinon [PMID 22964155]; dioxygen [PMID 24614111]; dorsomorphin [PMID 27188386]; ethyl methanesulfonate [PMID 23649840]; formaldehyde [PMID 23649840]; genistein [PMID 19371625, 26865667]; glutathione [PMID 23426973]; isotretinoin [PMID 20436886]; ivermectin [PMID 32959892]; lactacystin [PMID 17108132]; lamivudine [PMID 15784690]; methyl methanesulfonate [PMID 23649840]; methylmercury chloride [PMID 28001369]; paclitaxel [PMID 20737486]; paracetamol [PMID 21420995]; paraquat [PMID 34097952].
SLC31A1 is affected by phenylmercury acetate [PMID 26272509, 27188386]; silver(1+) nitrate [PMID 24132751]; sirolimus [PMID 37290678]; tetrathiomolybdate(2-) [PMID 22172574, 22914438, 37290678]; trichostatin A [PMID 28542535]; valproic acid [PMID 29154799]; zearalenone [PMID 19371625]; zidovudine [PMID 15784690]; zinc acetate [PMID 24132751].
SLC31A1 is in a complex with SP1.